Protein: Raf1 (Raf1 proto-oncogene, serine/threonine kinase)
Organism: Mus musculus
Source: PhosphoSitePlus regulatory sites
Protein type: EC 2.7.11.1; KINASE; Kinase, protein; Oncoprotein; Protein kinase, Ser/Thr (non-receptor); Protein kinase, TKL
UniProt: Q99N57

Modified sites with a known effect (7):
- S43 phosphorylation: FGYQRRAsDDGKLTD | function: enzymatic activity, inhibited | process: cell growth, altered | PMID 11997508
- S233 phosphorylation: ASSQHRYsTPHAFTF | function: enzymatic activity, inhibited | process: cell growth, altered | PMID 11997508
- S259 phosphorylation: SQRQRSTsTPNVHMV | function: molecular association, regulation; intracellular localization; enzymatic activity, inhibited | process: cell growth, altered | protein binding: 14-3-3 beta (induced); HRas (disrupted); MEK1 (disrupted) | PMID 11782426; 11997508; 20212043
- S338 phosphorylation: RPRGQRDsSYYWEIE | function: activity, induced; molecular association, regulation; phosphorylation; enzymatic activity, induced | process: carcinogenesis, induced; cell motility, induced; cell growth, induced; apoptosis, inhibited; signaling pathway regulation | protein binding: RAF1 (disrupted); RASA1 (disrupted); ROCK2 (induced) | PMID 10205168; 15026317; 15899852; 22169110; 22388104; 23993095; 28270557; 31312020
- Y340 phosphorylation: RGQRDSSyYWEIEAS | function: phosphorylation; enzymatic activity, induced | process: apoptosis, altered | note: Bad Ser 112 + 136 phosphorylation | PMID 11296227; 17535812
- Y341 phosphorylation: GQRDSSYyWEIEASE | function: phosphorylation; enzymatic activity, induced | process: apoptosis, altered | note: Bad Ser 112 + 136 phosphorylation | PMID 10205168; 11296227; 17535812
- S621 phosphorylation: PKINRSAsEPSLHRA | function: protein stabilization; molecular association, regulation | protein binding: 14-3-3 beta (induced); ROCK2 (disrupted); BRAF iso1 (induced) | PMID 11782426; 18922468; 28270557
